# C1z-C5a:O2x-*:C1x+C6a+O1a-C1b+C6a+O5a; O2x-O1a:C1z-*:C1y-C1c
KEGG reaction class RC03559 (atom-type changes at the reaction centre, the different atoms and the matched atoms)

[Substrate-product pairs]
N-Acetyl-alpha-neuraminate / Aceneuramate
N-Acetyl-beta-neuraminate / Aceneuramate

[Reactions]
N-Acetyl-alpha-neuraminate <=> Aceneuramate (R12769)
Aceneuramate <=> N-Acetyl-beta-neuraminate (R12770)

[Orthologs]
N-acetylneuraminate epimerase [EC:5.1.3.24] (K17948)
